# hsa-miR-4682

Organism: Homo sapiens
Source: miRTarBase
Content: experimentally tested microRNA to target interactions; genes are those of the organism named

Weak evidence from HITS-CLIP, PMID 19536157 (2):
PDE4C, ARK2C

Weak evidence from HITS-CLIP, PMID 23313552 (11):
ALPI ATXN7L3B CEMIP2 CHD9 CPS1 HNRNPA1 HNRNPA1L2 NSD1 SPPL3 TMED2 TOR2A

Weak evidence from HITS-CLIP, PMID 23824327 (17):
SNAP29, AGO2, ETV3, NME6, POC1A, PPP1R16B, SLAMF1, PACS1, SLC31A1, HMGB1, HYCC2, SLFN5, GXYLT1, INTS7, RNF157, TNFSF4, FNBP1L

Weak evidence from HITS-CLIP, PMID 27418678 (1):
- SEMA6D (semaphorin 6D)

Weak evidence from PAR-CLIP, PMID 20371350 (8):
EEF2 GTPBP3 LRRC59 MRPS14 MRPS18B NUFIP2 RPL18A TXNIP

Weak evidence from PAR-CLIP, PMID 21572407 (6):
ARF1, NCOA4, FEM1A, KIF3B, ZNF146, FICD

Weak evidence from PAR-CLIP, PMID 22012620 (7):
HSPA1A, PDE4D, OTUB2, B3GALT5, FUNDC2, STK4, TATDN2

Weak evidence from PAR-CLIP, PMID 22100165 (4):
- CLVS2 (clavesin 2)
- GRAMD1C (GRAM domain containing 1C)
- P2RX7 (purinergic receptor P2X 7)
- SEC14L3 (SEC14 like lipid binding 3)

Weak evidence from PAR-CLIP, PMID 23446348 (3):
ACSL6, SPATA2, TENT4A

Weak evidence from PAR-CLIP, PMID 23592263 (7):
CDKN1A, FAM199X, POLR1F, SLC25A36, SLC38A2, TMBIM6, TP53

Weak evidence from PAR-CLIP, PMID 24398324 (2):
CCNT2, CLEC2D

Weak evidence from PAR-CLIP, PMID 26701625 (1):
TRAPPC10

Weak evidence from PAR-CLIP, PMID 27292025 (5):
CCDC141 PIK3CB RAP2C SLC10A3 SOAT1
